Organism: Canis lupus familiaris
Source: CORUM
Purification: coimmunoprecipitation
Reference: PMID 9144178

Subunits (4):
- DAD1 (defender against cell death 1): Dolichyl-diphosphooligosaccharide--protein glycosyltransferase subunit DAD1
- DDOST (dolichyl-diphosphooligosaccharide--protein glycosyltransferase non-catalytic subunit): Dolichyl-diphosphooligosaccharide--protein glycosyltransferase 48 kDa subunit
- RPN1 (ribophorin I): Dolichyl-diphosphooligosaccharide--protein glycosyltransferase subunit 1
- RPN2 (ribophorin II): Dolichyl-diphosphooligosaccharide--protein glycosyltransferase subunit 2

Complex: DAD1-DDOST-RPN1-RPN2 complex
Functions: protein N-linked glycosylation
